Cysteine and methionine metabolism in Lactococcus lactis
Subsystem of Koduru2022 - Lactococcus lactis subsp. cremoris MG1363 (BioModels MODEL2210190011), a genome-scale metabolic model of Lactococcus lactis. It holds 27 reactions and 16 genes.

reaction | equation | compartment | EC | gene rule | PMID
FMETDF: formylmethionine deformylase | N Formyl L methionine + H2O => Formate + L_Methionine | cytosol | 3.5.1.31 | COBRAProtein220 | -
METAT: methionine adenosyltransferase | ATP + H2O + L_Methionine => S Adenosyl L methionine + Phosphate + Diphosphate | cytosol | 2.5.1.6 | COBRAProtein357 | -
HCYSMT: homocysteine S methyltransferase | S Adenosyl L methionine + L_Homocysteine => S Adenosyl L homocysteine + H + L_Methionine | cytosol | 2.1.1.10 | COBRAProtein302 | -
AHCYSNS: adenosylhomocysteine nucleosidase | S Adenosyl L homocysteine + H2O => Adenine + S Ribosyl L homocysteine | cytosol | 3.2.2.9 | COBRAProtein56 | -
DRHCHCL: S-(5-deoxy-D-ribos-5-yl)-L-homocysteine homocysteine-lyase [(4S)-4,5-dihydroxypentan-2,3-dione-forming] | S Ribosyl L homocysteine => 4,5-dihydroxy-2,3-pentanedione + L_Homocysteine | cytosol | 4.4.1.21 | COBRAProtein577 | -
METACH: O Acetyl L homoserine acetate lyase adding methanethiol | O Acetyl L homoserine + Hydrogen_sulfide <=> Acetate + H + L_Homocysteine | cytosol | 4.2.99.10 | COBRAProtein356 | -
OASTSCET: O3-acetyl-L-serine:thiosulfate 2-amino-2-carboxyethyltransferase (reducing, L-cysteine-forming) O3-acetyl-L-serine acetate-lyase (thiosulfate-reducing, L-cysteine-forming) | O Acetyl L serine + H + Reduced_thioredoxin + Thiosulfate <=> Acetate + L_Cysteine + Sulfite + Oxidized_thioredoxin | cytosol | 2.5.1.49 | COBRAProtein356 | -
AHSERL: O-acetylhomoserine/O-acetylserine sulfhydrylase | O Acetyl L homoserine + Methanethiol <=> Acetate + H + L_Methionine | cytosol | 4.2.99.10 | COBRAProtein356 | -
METGL: methionine g lyase | H2O + L_Methionine => 2_Oxobutanoate + Methanethiol + Ammonium | cytosol | 4.4.1.11 | COBRAProtein149 | -
MTHPTGHMr: 5 methyltetrahydropteroyltriglutamate homocysteine S methyltransferase | 5mthglu3 + L_Homocysteine <=> L_Methionine + thglu3 | cytosol | 2.1.1.14 | COBRAProtein365 | -
METSOXR2: peptide-methionine (S)-S-oxide reductase | L-Methionine Sulfoxide + Reduced_thioredoxin <=> H2O + L_Methionine + Oxidized_thioredoxin | cytosol | 1.8.4.11 | COBRAProtein634 | -
CYSTA: aspartate transaminase | 2_Oxoglutarate + L_Cysteine + H <=> L_Glutamate + Mercaptopyruvate | cytosol | 2.6.1.3 | COBRAProtein64 | -
SHSL1: O succinylhomoserine lyase L cysteine | L_Cysteine + O Succinyl L homoserine => L_Cystathionine + H + Succinate | cytosol | 4.2.99.9 | COBRAProtein511 | -
CYSTGL: cystathionine g lyase | L_Cystathionine + H2O => 2_Oxobutanoate + L_Cysteine + Ammonium | cytosol | 4.4.1.1 | COBRAProtein149 | -
SHSL5: O acetylhomoserine lysase L cysteine | O Acetyl L homoserine + L_Cysteine => Acetate + L_Cystathionine + H | cytosol | 4.2.99.9 | COBRAProtein511 | -
CYSTL: cystathionine b lyase | L_Cystathionine + H2O => L_Homocysteine + Ammonium + Pyruvate | cytosol | 4.4.1.8 | COBRAProtein149 | -
METS: methionine synthase | 5_Methyltetrahydrofolate + L_Homocysteine => H + L_Methionine + 5 6 7 8 Tetrahydrofolate | cytosol | 2.1.1.13 | COBRAProtein365 or COBRAProtein366 | -
CYSTS: cystathionine beta-synthase | L_Homocysteine + L_Serine <=> L-Cystathionine + H2O | cytosol | 4.2.1.22 | COBRAProtein148 | -
TRPAS1: Tryptophanase L cysteine | L_Cysteine + H2O => Hydrogen_sulfide + Ammonium + Pyruvate | cytosol | 4.4.1.1 | COBRAProtein149 | -
CYSS: cysteine synthase | O Acetyl L serine + Hydrogen_sulfide => Acetate + L_Cysteine + H | cytosol | 2.5.1.47 | COBRAProtein147 or COBRAProtein148 | -
SHL: L serine hydro lyase adding hydrogen sulfide L cysteine forming | L_Cysteine + H2O => Hydrogen_sulfide + L_Serine | cytosol | 4.2.1.22 | COBRAProtein148 | -
SHSL2: O4-succinyl-L-homoserine:hydrogen sulfide S-(3-amino-3-carboxypropyl)transferase O-succinyl-L-homoserine succinate-lyase (adding hydrogen sulfide) | Hydrogen_sulfide + O Succinyl L homoserine => H + L_Homocysteine + Succinate | cytosol | 2.5.1.48 | COBRAProtein511 | -
SERAT: serine O acetyltransferase | Acetyl_CoA + L_Serine <=> O Acetyl L serine + Coenzyme_A | cytosol | 2.3.1.30 | COBRAProtein505 | -
HSST1: Acetyl CoAL homoserine O acetyltransferase | Acetyl_CoA + L_Homoserine <=> O Acetyl L homoserine + Coenzyme_A | cytosol | 2.3.1.31 | COBRAProtein315 | -
METB2: O-acetyl-L-homoserine acetate-lyase (L-homocysteine forming) | O Acetyl L homoserine + H + Reduced_thioredoxin + Thiosulfate => Acetate + L_Homocysteine + Sulfite + Oxidized_thioredoxin | cytosol | 2.5.1.48 | COBRAProtein511 | -
HSST: homoserine O succinyltransferase | L_Homoserine + Succinyl_CoA => Coenzyme_A + O Succinyl L homoserine | cytosol | 2.3.1.46 | COBRAProtein315 | -
SHSL4: O-Succinyl-L-homoserine succinate-lyase (deaminating 2-oxobutanoate-forming) | H2O + O Succinyl L homoserine => 2_Oxobutanoate + H + Ammonium + Succinate | cytosol | 2.5.1.48 | COBRAProtein511 | -

Genes: COBRAProtein56, COBRAProtein64, COBRAProtein147, COBRAProtein148, COBRAProtein149, COBRAProtein220, COBRAProtein302, COBRAProtein315, COBRAProtein356, COBRAProtein357, COBRAProtein365, COBRAProtein366, COBRAProtein505, COBRAProtein511, COBRAProtein577, COBRAProtein634